Regulon: ArgR regulon
Species: Shewanella pealeana ATCC 700345
Database: RegPrecise 3
Biological process: Arginine degradation; Arginine biosynthesis
Effector: Arginine
Regulator family: ArgR
Regulator locus tag: Spea_0849
Regulog: ArgR - Shewanellaceae
Regulator type: Transcription factor
Regulation mode: repressor (activator)
Size: 34 genes in 19 operons
Method: comparative genomics reconstruction; positions are relative to the first gene's start codon

Regulated operons:
Operon argC
  Site: CCCAAATATATATTCAAA at -266 (score 3.8)
  argC (Spea_0227): N-acetyl-gamma-glutamyl-phosphate reductase (EC 1.2.1.38)
Operon astB
  Site: TGTGCATTTCAATTCAAA at -137 (score 5)
  astB (Spea_1534): Succinylarginine dihydrolase (EC 3.5.3.23)
Operon astC-astA-astD-SO0620
  Sites: CGTGAATAACTAGTAATT at -281 (score 3.7); TGTGACTATTTATGCTTA at -242 (score 4)
  astC (Spea_3516): Acetylornithine aminotransferase (EC 2.6.1.11) / N-succinyl-L,L-diaminopimelate aminotransferase (EC 2.6.1.17) / Succinylornithine transaminase (EC 2.6.1.81)
  astA (Spea_3515): Arginine N-succinyltransferase (EC 2.3.1.109)
  astD (Spea_3514): Succinylglutamic semialdehyde dehydrogenase (EC 1.2.1.71)
  SO0620 (Spea_3513): Conserved hypothetical protein
Operon aprE2
  Site: ATTGCCAATACATTCAAA at -256 (score 4.2)
  aprE2 (Spea_2300): Cold-active alkaline serine protease (EC 3.4.21.62)
Operon argB-argF-argG-argH
  Site: AGTGCATAAAGATTCACT at -56 (score 4.9)
  argB (Spea_0228): Acetylglutamate kinase (EC 2.7.2.8)
  argF (Spea_0229): Ornithine carbamoyltransferase (EC 2.1.3.3)
  argG (Spea_0230): Argininosuccinate synthase (EC 6.3.4.5)
  argH (Spea_0231): Argininosuccinate lyase (EC 4.3.2.1)
Operon aprE2
  Site: TTTGAACTAATATTCAGT at -198 (score 4.8)
  aprE2 (Spea_0917): Cold-active alkaline serine protease (EC 3.4.21.62)
Operon Swoo_0949
  Site: GTTGCTTAAAAATTGATT at -101 (score 4.2)
  Swoo_0949 (Spea_0764): Peptidase U32
Operon argA
  Sites: AGTGAAAATAAATGCTTT at -120 (score 4.3); AATGAATTTAAATGCAAT at -99 (score 5.6); GGTGAATATCTATTTATT at -34 (score 4.4)
  argA (Spea_3834): N-acetylglutamate synthase (EC 2.3.1.1)
Operon argE
  Site: TTTGAATATATATTTGGG at -27 (score 3.8)
  argE (Spea_0226): Acetylornithine deacetylase (EC 3.5.1.16)
Operon SO0762
  Site: CGTGCATATAAATGCACC at -152 (score 4.9)
  SO0762 (Spea_0832): Isochorismate hydrolase (EC 3.3.2.1)
Operon SO2306
  Site: GGTGAATAAATATTCAGT at -104 (score 5.4)
  SO2306 (Spea_2233): Cell division protein FtsK
Operon argW
  Site: GTTGAATGGATATTCAAT at -93 (score 4.9)
  argW (Spea_3024): Predicted arginine uptake transporter, COG3314 family
Operon omp(Arg)
  Site: TATGCATTATGATTCTGT at -188 (score 4)
  omp(Arg) (Spea_2361): TonB-dependent receptor
Operon gltB-gltD
  Sites: AATGCATAAATAGTCACA at -354 (score 4.9); AGTGATTATCATTTCACT at -330 (score 4.3); TCTGCAAAAAAAATCACT at -309 (score 4.3)
  gltB (Spea_1013): Glutamate synthase [NADPH] large chain (EC 1.4.1.13)
  gltD (Spea_1012): Glutamate synthase [NADPH] small chain (EC 1.4.1.13)
Operon SO2753
  Sites: ATTGAATAAAGATGAACT at -297 (score 4.2); CATGATATTTAATTCATC at -215 (score 3.9)
  SO2753 (Spea_2569): Prolyl endopeptidase (EC 3.4.21.26)
Operon oadG-oadA-oadB
  Sites: TGTGAATGAATAGTGAAT at -73 (score 4.2); AGTGAATATTTATTTTTA at -62 (score 4.1)
  oadG (Spea_1198): Oxaloacetate decarboxylase gamma chain (EC 4.1.1.3)
  oadA (Spea_1199): Oxaloacetate decarboxylase, alpha chain (EC 4.1.1.3)
  oadB (Spea_1200): Oxaloacetate decarboxylase, beta chain (EC 4.1.1.3)
Operon argR
  Site: AATGAATTTTTATTCAGA at -95 (score 5.5)
  argR (Spea_0849): Arginine metabolism transcriptional regulator ArgR
Operon artI-artQ-artM
  Sites: AGTACATATTTATTCACA at -239 (score 4.7); ATCGAATTTTTACGCATT at -98 (score 4.3); GATGCATAAGTATTGATT at -77 (score 4.1); TATCAGTTTATAGTCAAT at -51 (score 4)
  artI (Spea_3397): Arginine ABC transporter, substrate-binding protein
  artQ (Spea_3398): Arginine ABC transporter, permease protein
  artM (Spea_3399): Arginine ABC transporter, ATP-binding protein
Operon ilvG-ilvM-ilvE-ilvD-ilvA
  Site: CGTGATTATTAAATCACA at -181 (score 4.2)
  ilvG (Spea_0345): Acetolactate synthase large subunit (EC 2.2.1.6)
  ilvM (Spea_0346): Acetolactate synthase small subunit (EC 2.2.1.6)
  ilvE (Spea_0347): Branched-chain amino acid aminotransferase (EC 2.6.1.42)
  ilvD (Spea_0348): Dihydroxy-acid dehydratase (EC 4.2.1.9)
  ilvA (Spea_0349): Threonine dehydratase biosynthetic (EC 4.3.1.19)
